mirlet7d-1 (ZFIN:ZDB-MIRNAG-050103-3)
GO-CAM causal activity model. Organism: Danio rerio.

Annotated activities:
- mirlet7d-1 acts causally upstream of or within miRNA-mediated post-transcriptional gene silencing [PMID 11679670]
- mirlet7d-1 has no recorded molecular function [GO_REF:0000015]
Other statements:
- mirlet7d-1 has no recorded location [GO_REF:0000015]